Organism: Homo sapiens

Regulation collected from pathway and interaction resources:
1. AR (Androgen receptor) regulates transcription of [this gene product] [HTRIdb; PMID 20610535]

Intercellular roles and location: intracellular, transmembrane

Target: ST3GAL6
Identifier: Q9Y274
Protein name: Type 2 lactosamine alpha-2,3-sialyltransferase